Left side:
- lovastatin: CHEBI:40303; formula C24H36O5, charge 0; SMILES CC[C@H](C)C(=O)O[C@H]1C[C@@H](C)C=C2C=C[C@H](C)[C@H](CC[C@@H]3C[C@@H](O)CC(=O)O3)[C@H]21
- H2O [water]: CHEBI:15377; formula H2O, charge 0; SMILES O
Right side:
- lovastatin carboxylate [mevinolinate]: CHEBI:79038; formula C24H37O6, charge -1; SMILES CC[C@H](C)C(=O)O[C@H]1C[C@@H](C)C=C2C=C[C@H](C)[C@H](CC[C@@H](O)C[C@@H](O)CC(=O)[O-])[C@H]21
- H(+) [hydron]: CHEBI:15378; formula H, charge 1; SMILES [H+]
Reaction SMILES (left to right): [H][C@@]12C(=C[C@H](C)C[C@@H]1OC(=O)[C@@H](C)CC)/C=C\[C@H](C)[C@@H]2CC[C@@H]1C[C@@H](O)CC(=O)O1.[H]O[H]>>[H][C@@]12C(=C[C@H](C)C[C@@H]1OC(=O)[C@@H](C)CC)/C=C\[C@H](C)[C@@H]2CC[C@@H](O)C[C@@H](O)CC(=O)[O-].[H+]
Status: approved, chemically balanced.

Literature: PMID:8272408

These participants make up RHEA:63040: lovastatin + H2O = lovastatin carboxylate + H(+)
Comment: This reaction can occur spontaneously.
